Increase, Defects in tanning of new cuticle leads to Increase,  impairment of cuticle sclerotization
Key event relationship 2746, AOP-Wiki
Upstream event: Increase, Defects in tanning of new cuticle
Downstream event: Increase,  impairment of cuticle sclerotization

Part of:
- Doda decarboxylase leading to mortality (AOP 466)